Pathway: L-proline biosynthesis
Organism: Citrifermentans bemidjiense (strain ATCC BAA-1014 / DSM 16622 / JCM 12645 / Bem) (Geobacter bemidjiensis)

Class: Amino-acid biosynthesis

Sub-pathway: L-glutamate 5-semialdehyde from L-glutamate
Step 1 of 2: Glutamate 5-kinase, gene proB (Gbem_3779), UniProt B5EEI5, EC 2.7.2.11
  L-glutamate + ATP = L-glutamyl 5-phosphate + ADP [RHEA:14877]
  Location: Cytoplasm
  Function: Catalyzes the transfer of a phosphate group to glutamate to form L-glutamate 5-phosphate.
  Evidence for the pathway: by sequence model
Step 2 of 2: Gamma-glutamyl phosphate reductase, gene proA (Gbem_3778), UniProt B5EEI4, EC 1.2.1.41
  L-glutamate 5-semialdehyde + phosphate + NADP(+) = L-glutamyl 5-phosphate + NADPH + H(+) [RHEA:19541]
  Location: Cytoplasm
  Evidence for the pathway: by sequence model
